Pathway figure: Bacterial OM biogenesis
Paper: Phospholipid composition strongly affects the assembly of β barrel proteins into purified bacterial outer membranes. Thushani D. Nilaweera, et al. Nat Commun. 2026;17(NA). PMC12923597, F1

Caption: After newly synthesized outer membrane proteins (OMPs) are transported across the inner membrane (IM) via the Sec machinery (only SecYEG is shown, PDB ID:6R7L111) they interact with periplasmic chaperones (e.g., SurA, PDB ID: 1M5Y112) which maintain them in an insertion-competent conformation and target them to the barrel assembly machine (BAM; PDB ID: 5D0O113), a hetero-oligomer that catalyzes their insertion into the outer membrane (OM) and their folding into a β barrel structure. LPS is transported by the Lpt complex from the outer leaflet of the IM directly to the outer leaflet of the OM, where it is inserted by LptD-E (PDB ID: 4Q35114). Mislocalized phospholipids (PLs) are removed from the outer leaflet by phospholipase PldA (PDB ID: 1QD6115) (or by PldA analogs) or MlaA, a lipoprotein, bound to the porins OmpF (PDB ID: 5NUP116) or OmpC, that facilitates their transport back to the IM via periplasmic protein MlaC (PDB ID: 5UWA117) and deliver them to MlaDEFB (PDB ID: 6ZY349). The retrograde transport reaction requires the ATPase activity of MlaF. Members of the AsmA family of proteins are believed to transport phospholipids from the IM to the inner leaflet of the OM (not shown). For simplicity, the periplasmic and IM components of the Lpt pathway are not shown. The protein structure images were generated using Pymol Molecular Graphics System v. 2.1110. The lipid bilayers were created using BioRender. Nilaweera, T. (2026) https://BioRender.com/je4ofri
